(R)-3-Hydroxy-tetradecanoic acid
Organism: Homo sapiens

Receptors in cell-cell communication lists:
- TLR4 (Toll-like receptor 4): listed by MetaLinksDB; metabolite binding; score 966